# scavenger receptor class F member 1
KEGG ortholog K24318
Symbol: SCARF1

Pathways
Efferocytosis (map04148)

Functional classification
KEGG Orthology (KO) > Brite Hierarchies > Protein families: genetic information processing > Membrane trafficking
Membrane trafficking > Endocytosis > Phagocytosis > Scavenger receptors

Genes in model organisms
Homo sapiens (human): SCARF1
Mus musculus (house mouse): Scarf1
Rattus norvegicus (rat): Scarf1
Danio rerio (zebrafish): scarf1

Cross-references
GO: 0030169 0005044

References
Adachi H and Tsujimoto M. Characterization of the human gene encoding the scavenger receptor expressed by endothelial cell and its regulation by a novel transcription factor, endothelial  zinc finger protein-2. J Biol Chem 277:24014-21 (2002) doi:10.1074/jbc.M201854200
